Regulon: T-box(Lys) regulon
Species: Paenibacillus sp. JDR-2
Database: RegPrecise 3
Biological process: Amino acid metabolism
Effector: Lys-tRNA
Regulator family: RF00230
Regulog: T-box(Lys) - Bacillales
Regulator type: RNA regulatory element
Size: 2 genes in 2 operons
Method: comparative genomics reconstruction; positions are relative to the first gene's start codon

Regulated operons:
- asd. Element: GAAATGCAACGACGA... at -382 (score 88.2). Genes: asd (Pjdr2_2936): Aspartate-semialdehyde dehydrogenase (EC 1.2.1.11).
- glnS2. Element: TGGAAATGCGATGAC... at -314 (score 92.9). Genes: glnS2 (Pjdr2_4142): Glutaminyl-tRNA synthetase paralog.
